Ap4e1 (MGI:MGI:1336993)
Organism: Mus musculus
Type: Gene Ontology causal activity model

Annotated activities:
- Ap4e1 acts causally upstream of or within vesicle-mediated transport [author statement supported by traceable reference: PMID 9714600]
- Ap4e1 acts causally upstream of or within intracellular protein transport [author statement supported by traceable reference: PMID 9714600]
Other statements:
- Ap4e1 (located in trans-Golgi network) [author statement supported by traceable reference: PMID 9714600]